MNXR200303: reaction in the MetaNetX namespace

Reaction: S-adenosyl-L-homocysteine + diphosphate + a [SimA NRPS]-intermediate 8 + 2 H(+) + AMP = L-leucine + S-adenosyl-L-methionine + a [SimA NRPS]-intermediate 7 + ATP
Mass and charge balanced.
EC numbers: 6.2.1

The same reaction in each source database:
- MetaCyc RXN-23802: ATP + L-leucine + S-adenosyl-L-methionine + a [SimA NRPS]-intermediate 7 => a [SimA NRPS]-intermediate 8 + AMP + diphosphate + S-adenosyl-L-homocysteine + 2 H+
